RAV1 (SGD:S000003794)
GO-CAM causal activity model. Organism: Saccharomyces cerevisiae S288C.

Annotated activities:
- RAV1 acts in vacuolar acidification [mutant phenotype: PMID 11844802]
- RAV1 acts in early endosome to late endosome transport [mutant phenotype: PMID 15090613]
- RAV1 acts in regulation of protein-containing complex assembly [physical interaction: PMID 11283612]
- RAV1 has no recorded molecular function [no data found: GO_REF:0000015]
Other statements:
- RAV1 (located in cytoplasm) [direct assay: PMID 11283612]
- RAV1 (part of RAVE complex) [physical interaction: PMID 11283612]